BfrR regulon
Bifidobacterium adolescentis ATCC 15703, RegPrecise 3

Biological process: Fructooligosaccharides utilization
Regulator family: LacI
Regulator locus tag: BAD_1326
Regulog: BfrR - Bifidobacteriaceae
Regulator type: Transcription factor
Size: 6 genes in 1 operons
Method: comparative genomics reconstruction; positions are relative to the first gene's start codon

Regulated operons:
- bfrB-bfrC-bfrD-PF04854-bfrR-bfrA. Sites: TGAGATAAACGATTAACGTT at -141 (score 6); GACATTAAACGATTAACGAT at -120 (score 4.9). Genes: bfrB (BAD_1330): Putative fructooligosaccharide ABC transporter, substrate-binding component; bfrC (BAD_1329): Putative fructooligosaccharide ABC transporter, permease component 1; bfrD (BAD_1328): Putative fructooligosaccharide ABC transporter, permease component 2; PF04854 (BAD_1327): Predicted integral membrane protein, DUF624; bfrR (BAD_1326): Putative transcriptional regulator of fructooligosaccharide utilization, LacI-family; bfrA (BAD_1325): Beta-fructosidase (EC 3.2.1.26).
